Organism: Homo sapiens
Source: CORUM
Cell line: HeLa cells
Purification: affinity chromatography technology; fluorescence technology; pull down
Reference: PMID 23760262

Subunits (2):
- HDAC3 (histone deacetylase 3): Histone deacetylase 3
- CCNA2 (cyclin A2): Cyclin-A2

Complex: HDAC3-CCNA2 complex
HDAC3 directly interacts with and deacetylates cyclin A. HDAC3 is able to regulate cyclin A degradation during mitosis via proteasome. Because cyclin A is crucial for S phase progression and mitosis entry, the knock down of HDAC3 affects cell cycle progression specifically at both, S phase and G2/M transition. HDAC3 regulates cyclin A stability by counteracting the action of the acetylases PCAF/GCN5 (PMID: 23760262).
Synonyms: HDAC3-CyclinA complex
Functions: histone deacetylase activity; nucleus; cyclin binding; histone deacetylase binding; regulation of cell cycle
Drugs: The addition of a cyclin-cdk inhibitor (roscovitine) to the cell cultures decreased HDAC3 levels, suggesting that phosphorylation by cyclin-cdk complexes might be involved in the HDAC3 stability (PMID: 23760262).
